Genes involved in ionocyte differentiation in Xenopus
GO-CAM causal activity model. Organism: Xenopus laevis.
Gene products: foxi1.L, ubp1.L

Activities:
1. activity of ubp1.L [morpholino experiment: PMID 41490055]
   part of: ionocyte differentiation [PMID 41490055]

2. activity of foxi1.L [morpholino experiment: PMID 41490055]
   part of: ionocyte differentiation [PMID 41490055]